A biochemical reaction

Equation:
3-(4-Hydroxyphenyl)pyruvate + Oxygen <=> (S)-4-Hydroxymandelate + CO2

Compounds:
* Oxygen (C00007, O2)
* CO2 (C00011, CO2)
* 3-(4-Hydroxyphenyl)pyruvate (C01179, C9H8O4)
* (S)-4-Hydroxymandelate (C03198, C8H8O4)

Substrate-product pairs:
* 3-(4-Hydroxyphenyl)pyruvate / (S)-4-Hydroxymandelate (RC01471)

Pathways:
* Monobactam biosynthesis (map00261)
* Biosynthesis of vancomycin group antibiotics (map01055)
* Metabolic pathways (map01100)
* Biosynthesis of secondary metabolites (map01110)

The reaction described above: 4-hydroxyphenylpyruvate:oxygen oxidoreductase (decarboxylating)
KEGG reaction R06632

Enzymes:
* 4-hydroxymandelate synthase (EC 1.13.11.46)

Orthologs:
* 4-hydroxymandelate synthase (hmaS, nocF, K16421)
